Subunit: UGT2B15
Organism: Homo sapiens

Complexes listed under this subunit:
1. UGT2B15 x4 [PDB; PDB:7cjx, PDB:6ipb]